CYP4F8 (cytochrome P450, family 4, subfamily F, polypeptide 8)
Signalling relations curated in SPIKE. Organism: Homo sapiens.

Interacts with: DBNL (Y2H) [PMID 17145710, 17353931]; CST7 (IP) [PMID 17353931]